EC 1.8.98.1: dihydromethanophenazine:CoB-CoM heterodisulfide reductase (BRENDA) (part 2 of 2)
Reaction: CoB + CoM + methanophenazine = CoM-S-S-CoB + dihydromethanophenazine

Protein in Methanothermobacter marburgensis: studied in [Madadi-Kahkesh 2001, Duin 2002, Duin 2003, Shokes 2005, Hamann 2007]; formerly Methanobacterium thermoautotrophicum strain Marburg [Hedderich 2005]; hdrB (Q50755) (hdrB (Q50755): subunit HdrB) [Fielding 2013]
Substrates and products in Methanothermobacter marburgensis: N-(7-[(2-sulfoethyl)dithio]heptanoyl)-3-O-phospho-L-threonine + reduced benzyl viologen -> coenzyme B + coenzyme M + benzyl viologen (reaction intermediate is a [4Fe-4S]3+ cluster that is coordinated by one of the cysteines of nearby active-site disulfide or by the sulfur of coenzyme M) [Madadi-Kahkesh 2001]; coenzyme B + coenzyme M + methanophenazine -> N-(7-[(2-sulfoethyl)dithio]heptanoyl)-3-O-phospho-L-threonine + dihydromethanophenazine [Hedderich 2005]; CoM-S-S-CoB + ? -> CoM-SH + CoB-SH + ? [Hedderich 2005]
Cofactors in Methanothermobacter marburgensis: FAD [Hedderich 2005]; Fe-S center (subunit HdrB contains a Fe-S cluster fixed by cysteines of two cysteine-rich CCG domain sequence motifs, CX31-39CCX35-36CXXC. Electron paramagnetic resonance spectra are consistent with with the attachment of the substrate to the cluster in HdrABC and infer that the cluster's magnetic properties arise from the CCG binding motif) [Fielding 2013]
Metals and ions in Methanothermobacter marburgensis: Iron active-site [4Fe-4S] cluster that is directly involved in mediating heterodisulfide reduction [Duin 2002]; Iron (coenzyme M binds to a [4Fe-4S] cluster in the active site) [Duin 2003, Hedderich 2005]; Iron contains an active-site [4Fe-4S] cluster that is directly involved in mediating heterodisulfide reduction [Shokes 2005]; Iron (the C-terminal CCG domain of the subunit B of heterodisulfide binds to the [4Fe-4S]3+ cluster) [Hamann 2007]
Activators (+) in Methanothermobacter marburgensis: Iron-sulfur cluster (the cluster is fixed by cysteines of two cysteine-rich CCG domain sequence motifs (CX31-39CCX35-36CXXC) of subunit HdrB of the Methanothermobacter marburgensis HdrABC complex. An Advanced electron paramagnetic resonance on the catalytic iron-sulfur cluster bound to the CCG domain is performed) [Fielding 2013]
Inhibitors (-) in Methanothermobacter marburgensis: no inhibition by NEM, iodoacetamide or 1,3-propanesulfone up to 2 mM [Madadi-Kahkesh 2001]; HDR is not inhibited by cysteine alkylating reagents at concentrations up to 2 mM [Hedderich 2005]
Cloning in Methanothermobacter marburgensis: overexpression of HdrB subunit in Bacillus subtilis [Madadi-Kahkesh 2001]; subunit HdrB is produced in Escherichia coli [Hamann 2007]
Names used in Methanothermobacter marburgensis: HDR [Madadi-Kahkesh 2001, Duin 2003, Hedderich 2005]; HdrB (catalytic subunit of HDR) [Hedderich 2005]; HdrC (catalytic subunit of HDR) [Hedderich 2005]; heterodisulfide reductase [Hedderich 2005, Hamann 2007, Fielding 2013]

Protein in Methanomassiliicoccus luminyensis: studied in [Kroeninger 2016]
Natural substrates and products in Methanomassiliicoccus luminyensis: coenzyme B-coenzyme M disulfide + reduced ferredoxin -> coenzyme B + coenzyme M + ferredoxin [Kroeninger 2016]
Substrates and products in Methanomassiliicoccus luminyensis: coenzyme B-coenzyme M disulfide + reduced benzyl viologen -> coenzyme B + coenzyme M + benzyl viologen [Kroeninger 2016]; coenzyme B-coenzyme M disulfide + reduced methyl viologen -> coenzyme B + coenzyme M + methyl viologen [Kroeninger 2016]
Cofactors in Methanomassiliicoccus luminyensis: [4Fe-4S]-center [Kroeninger 2016]
Metals and ions in Methanomassiliicoccus luminyensis: Fe (the purified catalytic subunit HrdD contains 7.0 mol non-heme iron per mol monomer) [Kroeninger 2016]
KM in Methanomassiliicoccus luminyensis: 0.0202 mM for coenzyme B-coenzyme M disulfide (at pH 7.0 and 37°C) [Kroeninger 2016]
Localisation in Methanomassiliicoccus luminyensis: membrane [Kroeninger 2016]
Subunits in Methanomassiliicoccus luminyensis: dodecamer (12 * 47000, SDS-PAGE) [Kroeninger 2016]
Molecular weight in Methanomassiliicoccus luminyensis: 580000 Da (gel filtration) [Kroeninger 2016]
pH optimum in Methanomassiliicoccus luminyensis: 7 [Kroeninger 2016]
Temperature optimum in Methanomassiliicoccus luminyensis: 35-40 °C [Kroeninger 2016]
Purification in Methanomassiliicoccus luminyensis: Strep-Tactin column chromatography [Kroeninger 2016]
Names used in Methanomassiliicoccus luminyensis: HdrABC [Kroeninger 2016]; HdrD [Kroeninger 2016]; heterodisulfide reductase [Kroeninger 2016]

Protein in Methanococcus maripaludis: studied in [Costa 2010]; hdrA (Q6LWL2) (subunit HdrA) [Costa 2013]
Natural substrates and products in Methanococcus maripaludis: coenzyme B + coenzyme M + methanophenazine -> N-(7-[(2-sulfoethyl)dithio]heptanoyl)-O3-phospho-L-threonine + dihydromethanophenazine [Costa 2010]; Hdr complexes with F420-nonreducing hydrogenase, formate dehydrogenase, and formyl-MFR dehydrogenase, model of complex of proteins that interact with Hdr, overview [Costa 2010]
Function in Methanococcus maripaludis: metabolism (in methanogenic Archaea, the final step of methanogenesis generates methane and a heterodisulfide of coenzyme M and coenzyme B, CoM-S-S-CoB. Reduction of this heterodisulfide by heterodisulfide reductase regenerates HS-CoM and HS-CoB in an exergonic process, methanogenic pathway with hypothesized roles for the heterodisulfide reductase complex, overview. Hdr complexes with F420-nonreducing hydrogenase, formate dehydrogenase, and formyl-methanofuran dehydrogenase, model of complex of proteins that interact with Hdr, overview) [Costa 2010]; a strain containing His-tagged HdrB1 and a null mutation in hdrB2 grows normally, as does a strain containing His-tagged HdrB2 and a null mutation in hdrB1. Because Hdr is essential, each His-tagged protein must be functional [Costa 2010]; physiological function (the electrons for the enzymatic reaction are delivered to subunit HdrA via formate dehydrogenase Fdh or Hdr-associated hydrogenase Vhu. The delta subunit of hydrogenase, VhuD, is central to the interaction of both enzymes with HdrA. In the absence of Vhu, growth on hydrogen still occurs but involves F420-reducing hydrogenase) [Costa 2013]
Variants in Methanococcus maripaludis: construction of two mutant strains: MM1263 containing His-tagged HdrB1, MM1264 containing His-tagged HdrB2. The strain containing His-tagged HdrB1 and a null mutation in hdrB2 grows normally, as does the strain containing His-tagged HdrB2 and a null mutation in hdrB1. Because Hdr is essential, each His-tagged protein must be functional [Costa 2010]
Cloning in Methanococcus maripaludis: expression of HdrB1 and HdrB2 as C-terminally His6-tagged proteins in strain MM1263 and MM1264, respectively. The His tag does not affect enzyme activity or binding [Costa 2010]
Purification in Methanococcus maripaludis: recombinant C-terminally His6-tagged HdrB1 and HdrB2 by nickel affinity chromatography [Costa 2010]
Names used in Methanococcus maripaludis: HDR [Costa 2010]; heterodisulfide reductase [Costa 2010]; Vlud [Costa 2013]

Protein in Aquifex aeolicus: studied in [Boughanemi 2016]
Localisation in Aquifex aeolicus: membrane [Boughanemi 2016]
Subunits in Aquifex aeolicus: x * 38500 + x * 51900 + x * 37200 + x * 29400 + x * 29800 + x * 19900, subunits HdrA, HdrB1, HdrB2, HdrC2, HdrC2, and DsrE2A, calculated from amino acid sequence [Boughanemi 2016]
Molecular weight in Aquifex aeolicus: 240000 Da (the Hdr protein complex appears as 240000 or 450000 Da band, gel filtration) [Boughanemi 2016]; 450000 Da (the Hdr protein complex appears as 240000 or 450000 Da band, gel filtration) [Boughanemi 2016]
Names used in Aquifex aeolicus: DsrE2A (subunit) [Boughanemi 2016]; HdrA (subunit) [Boughanemi 2016]; HdrB1 (subunit) [Boughanemi 2016]; HdrB2 (subunit) [Boughanemi 2016]; HdrC1 (subunit) [Boughanemi 2016]; HdrC2 (subunit) [Boughanemi 2016]; heterodisulfide reductase [Boughanemi 2016]

Protein in Desulfovibrio vulgaris: studied in [Zhang 2006, Ramos 2015]
Natural substrates and products in Desulfovibrio vulgaris: coenzyme B-coenzyme M disulfide + dihydromethanophenazine -> coenzyme B + coenzyme M + methanophenazine [Ramos 2015]; DsrC protein disulfide + dihydromethanophenazine <=> DsrC protein + methanophenazine [Ramos 2015]
Cofactors in Desulfovibrio vulgaris: FAD [Ramos 2015]
Metals and ions in Desulfovibrio vulgaris: Zn2+ (subunit HdrB contains zinc) [Ramos 2015]
Function in Desulfovibrio vulgaris: metabolism (the enzyme is involved in ethanol metabolism) [Ramos 2015]
Cloning in Desulfovibrio vulgaris: expressed in Escherichia coli [Ramos 2015]
Purification in Desulfovibrio vulgaris: Q-Sepharose column chromatography and Superdex 200 gel filtration [Ramos 2015]
Names used in Desulfovibrio vulgaris: HDR [Zhang 2006]; heterodisulfide reductase [Zhang 2006, Ramos 2015]; HdrABC [Ramos 2015]

Protein in Acidithiobacillus ferrooxidans: studied in [Ehrenfeld 2013]
Natural substrates and products in Acidithiobacillus ferrooxidans: coenzyme B + coenzyme M + methanophenazine -> N-[7-[(2-sulfoethyl)dithio]heptanoyl]-O3-phospho-L-threonine + dihydromethanophenazine [Ehrenfeld 2013]
Expression in Acidithiobacillus ferrooxidans: up-regulated (the hdr enzyme genes are highly expressed when bacteria are grown in the presence of sulfur and tetrathionate. Moreover, hdr genes in are greatly up-regulated when grown in sulfur compared to ferrous medium) [Ehrenfeld 2013]
Names used in Acidithiobacillus ferrooxidans: HDR [Ehrenfeld 2013]; HdrA (subunit) [Ehrenfeld 2013]; HdrB1 (subunit) [Ehrenfeld 2013]; HdrB2 (subunit) [Ehrenfeld 2013]; HdrC1 (subunit) [Ehrenfeld 2013]; HdrC2 (subunit) [Ehrenfeld 2013]; heterodisulfide reductase [Ehrenfeld 2013]

Protein in Acidithiobacillus thiooxidans: studied in [Ehrenfeld 2013]
Natural substrates and products in Acidithiobacillus thiooxidans: coenzyme B + coenzyme M + methanophenazine -> N-[7-[(2-sulfoethyl)dithio]heptanoyl]-O3-phospho-L-threonine + dihydromethanophenazine [Ehrenfeld 2013]
Expression in Acidithiobacillus thiooxidans: up-regulated (the hdr enzyme genes are highly expressed when bacteria are grown in the presence of sulfur and tetrathionate) [Ehrenfeld 2013]
Names used in Acidithiobacillus thiooxidans: HDR [Ehrenfeld 2013]; HdrA (subunit) [Ehrenfeld 2013]; HdrB1 (subunit) [Ehrenfeld 2013]; HdrB2 (subunit) [Ehrenfeld 2013]; HdrC1 (subunit) [Ehrenfeld 2013]; HdrC2 (subunit) [Ehrenfeld 2013]; heterodisulfide reductase [Ehrenfeld 2013]

Protein in Methanothermobacter thermautotrophicus Marburg / DSM 2133: studied in [Hedderich 1990, Setzke 1994, Hedderich 1988]
Natural substrates and products in Methanothermobacter thermautotrophicus Marburg / DSM 2133: coenzyme B + coenzyme M + methanophenazine -> N-(7-[(2-sulfoethyl)dithio]heptanoyl)-3-O-phospho-L-threonine + dihydromethanophenazine [Hedderich 1990]; N-(7-[(2-sulfoethyl)dithio]heptanoyl)-3-O-phospho-L-threonine + H2 -> coenzyme B + coenzyme M (energy-conserving step) [Setzke 1994]
Substrates and products in Methanothermobacter thermautotrophicus Marburg / DSM 2133: coenzyme B + 6-mercaptohexanoyl-L-threonine phosphate + methylene blue => ? + methylene blue [Hedderich 1990]; homodisulfides of coenzyme M and coenzyme B are not reduced [Hedderich 1990]; the enzyme does not catalyze the reduction of N-(7-[(2-sulfoethyl)dithio]heptanoyl)-3-O-phospho-L-threonine with NADH, NADPH or reduced coenzyme F420 [Hedderich 1990]; N-(7-[(2-sulfoethyl)dithio]heptanoyl)-3-O-phospho-L-threonine + H2 -> coenzyme B + coenzyme M (the D-enantiomer of the heterodisulfide is reduced at approximately 35% of the rate observed for the L-form) [Hedderich 1990]; N-(7-[(2-sulfoethyl)dithio]heptanoyl)-3-O-phospho-L-threonine + H2 -> coenzyme B + coenzyme M [Setzke 1994, Hedderich 1988]

Protein in Methanolobus tindarius: studied in [Deppenmeier 1990a]
Substrates and products in Methanolobus tindarius: no activity with the homodisulfides of coenzyme M and coenzyme B [Deppenmeier 1990a]; N-(7-[(2-sulfoethyl)dithio]heptanoyl)-3-O-phospho-L-threonine + coenzyme F420H2 -> coenzyme B + coenzyme M + coenzyme F420 [Deppenmeier 1990a]
Specific activity in Methanolobus tindarius: 0.075 µmol/min/mg [Deppenmeier 1990a]
Localisation in Methanolobus tindarius: membrane (bound to) [Deppenmeier 1990a]
Names used in Methanolobus tindarius: F420H2-dependent CoM-S-S-HTP reductase [Deppenmeier 1990a]; F420H2-dependent heterodisulfide reductase [Deppenmeier 1990a]

Protein in Sulfurisphaera tokodaii: studied in [Iwasaki 2002]
Metals and ions in Sulfurisphaera tokodaii: Fe2+ ([2Fe-2S] cluster core with complete cysteinyl ligation in center C, sensitive to dithionite) [Iwasaki 2002]; Zn2+ (enzyme contains an isolated zinc site) [Iwasaki 2002]
Inhibitors (-) in Sulfurisphaera tokodaii: Dithionite (irreversible breakdown of the Fe-Fe interaction in the [2Fe-2S] cluster) [Iwasaki 2002]
Crystal structure in Sulfurisphaera tokodaii: comparison of molecular structure arrangement with enzymes from Escherichia coli, Methanococcus jannaschii or Wolinella succinogenes [Iwasaki 2002]
Cloning in Sulfurisphaera tokodaii: expression in Escherichia coli [Iwasaki 2002]
Names used in Sulfurisphaera tokodaii: SdhC [Iwasaki 2002]

Protein in Methanococcus voltae: studied in [Brodersen 1999]
Natural substrates and products in Methanococcus voltae: N-(7-[(2-sulfoethyl)dithio]heptanoyl)-3-O-phospho-L-threonine + coenzyme F420H2 -> coenzyme B + coenzyme M + coenzyme F420 [Brodersen 1999]
Substrates and products in Methanococcus voltae: N-(7-[(2-sulfoethyl)dithio]heptanoyl)-3-O-phospho-L-threonine + reduced methylviologen -> coenzyme B + coenzyme M + methylviologen [Brodersen 1999]
Cofactors in Methanococcus voltae: coenzyme F420 [Brodersen 1999]
Localisation in Methanococcus voltae: membrane (bound to) [Brodersen 1999]
Oxidation stability in Methanococcus voltae: incubation of anaerobically prepared membranes in the presence of O2 results in a complete loss of activity within a few min [Brodersen 1999]

Protein in Desulfovibrio desulfuricans: strain ATCC 27774 [Pires 2006]
Molecular weight in Desulfovibrio desulfuricans: 61000 Da (SDS-PAGE) [Pires 2006]
Purification in Desulfovibrio desulfuricans: DEAE column chromatography, Q-Sepharose column chromatography and Superdex S200 column gel filtration [Pires 2006]
Names used in Desulfovibrio desulfuricans: DsrK (homologue to the HdrD subunit of heterodisulfide reductase) [Pires 2006]; HDR [Pires 2006]; heterodisulfide reductase [Pires 2006]

Protein in Methanomassiliicoccus luminyensis DSM 25720: studied in [Kroeninger 2016]
Natural substrates and products in Methanomassiliicoccus luminyensis DSM 25720: coenzyme B-coenzyme M disulfide + reduced ferredoxin -> coenzyme B + coenzyme M + ferredoxin [Kroeninger 2016]
Substrates and products in Methanomassiliicoccus luminyensis DSM 25720: coenzyme B-coenzyme M disulfide + reduced benzyl viologen -> coenzyme B + coenzyme M + benzyl viologen [Kroeninger 2016]; coenzyme B-coenzyme M disulfide + reduced methyl viologen -> coenzyme B + coenzyme M + methyl viologen [Kroeninger 2016]

Protein in Methanococcus maripaludis MM1265: studied in [Costa 2010]
Natural substrates and products in Methanococcus maripaludis MM1265: coenzyme B + coenzyme M + methanophenazine -> N-(7-[(2-sulfoethyl)dithio]heptanoyl)-O3-phospho-L-threonine + dihydromethanophenazine [Costa 2010]; Hdr complexes with F420-nonreducing hydrogenase, formate dehydrogenase, and formyl-MFR dehydrogenase, model of complex of proteins that interact with Hdr, overview [Costa 2010]

Protein in Acidithiobacillus ferrooxidans DSM 16786 / Acidithiobacillus thiooxidans DSM 17318: studied in [Ehrenfeld 2013]
Natural substrates and products in Acidithiobacillus ferrooxidans DSM 16786 / Acidithiobacillus thiooxidans DSM 17318: coenzyme B + coenzyme M + methanophenazine -> N-[7-[(2-sulfoethyl)dithio]heptanoyl]-O3-phospho-L-threonine + dihydromethanophenazine [Ehrenfeld 2013]

Natural substrates and products in Desulfovibrio vulgaris ATCC 29579: coenzyme B-coenzyme M disulfide + dihydromethanophenazine -> coenzyme B + coenzyme M + methanophenazine [Ramos 2015]; DsrC protein disulfide + dihydromethanophenazine <=> DsrC protein + methanophenazine [Ramos 2015]

Protein in Sulfurisphaera tokodaii 7: studied in [Iwasaki 2002]

Protein in Methanothermobacter marburgensis DSM 2133: hdrB (Q50755) (subunit HdrB) [Fielding 2013]

References:
[Hedderich 1990] Hedderich, R.; Berkessel, A.; Thauer, R.K. Purification and properties of heterodisulfide reductase from Methanobacterium thermoautotrophicum (strain Marburg) (1990), Eur. J. Biochem., 193, 255-261.
[Brodersen 1999] Brodersen, J.; Gottschalk, G.; Deppenmeier, U. Membrane-bound F420H2-dependent heterodisulfide reduction in Methanococcus voltae (1999), Arch. Microbiol., 171, 115-121.
[Setzke 1994] Setzke, E.; Hedderich, R.; Heiden, S.; Thauer, R.K. H2:heterodisulfide oxidoreductase complex from Methanobacterium thermoautotrophicum. Composition and properties (1994), Eur. J. Biochem., 220, 139-148.
[Madadi-Kahkesh 2001] Madadi-Kahkesh, S.; Duin, E.C.; Heim, S.; Albracht, S.P.; Johnson, M.K.; Hedderich, R. A paramagnetic species with unique EPR characteristics in the active site of heterodisulfide reductase from methanogenic archaea (2001), Eur. J. Biochem., 268, 2566-2577.
[Hedderich 1988] Hedderich, R.; Thauer, R.K. Methanobacterium thermoautotrophicum contains a soluble enzyme system that specifically catalyzes the reduction of the heterodisulfide of coenzyme M and 7-mercaptoheptanoylthreonine phosphate with H2 (1988), FEBS Lett., 234, 223-227.
[Deppenmeier 1990a] Deppenmeier, U.; Blaut, M.; Mahlmann, A.; Gottschalk, G. Membrane-bound F420H2-dependent heterodisulfide reductase in methanogenic bacterium strain Go1 and Methanolobus tindarius (1990), FEBS Lett., 261, 199-203.
[Duin 2002] Duin, E.C.; Madadi-Kahkesh, S.; Hedderich, R.; Clay, M.D.; Johnson, M.K. Heterodisulfide reductase from Methanothermobacter marburgensis contains an active-site [4Fe-4S] cluster that is directly involved in mediating heterodisulfide reduction (2002), FEBS Lett., 512, 263-268.
[Duin 2003] Duin, E.C.; Bauer, C.; Jaun, B.; Hedderich, R. Coenzyme M binds to a [4Fe-4S] cluster in the active site of heterodisulfide reductase as deduced from EPR studies with the [33S]coenzyme M-treated enzyme (2003), FEBS Lett., 538, 81-84.
[Shokes 2005] Shokes, J.E.; Duin, E.C.; Bauer, C.; Jaun, B.; Hedderich, R.; Koch, J.; Scott, R.A. Direct interaction of coenzyme M with the active-site Fe-S cluster of heterodisulfide reductase (2005), FEBS Lett., 579, 1741-1744.
[Zhang 2006] Zhang, W.; Culley, D.E.; Scholten, J.C.; Hogan, M.; Vitiritti, L.; Brockman, F.J. Global transcriptomic analysis of Desulfovibrio vulgaris on different electron donors (2006), Antonie van Leeuwenhoek, 89, 221-237.
[Pires 2006] Pires, R.H.; Venceslau, S.S.; Morais, F.; Teixeira, M.; Xavier, A.V.; Pereira, I.A. Characterization of the Desulfovibrio desulfuricans ATCC 27774 DsrMKJOP complex-a membrane-bound redox complex involved in the sulfate respiratory pathway (2006), Biochemistry, 45, 249-262.
[Hedderich 2005] Hedderich, R.; Hamann, N.; Bennati, M. Heterodisulfide reductase from methanogenic archaea: a new catalytic role for an iron-sulfur cluster (2005), Biol. Chem., 386, 961-970.
[Iwasaki 2002] Iwasaki, T.; Kounosu, A.; Aoshima, M.; Ohmori, D.; Imai, T.; Urushiyama, A.; Cosper, N.J.; Scott, R.A. Novel [2Fe-2S]-type redox center C in SdhC of archaeal respiratory complex II from Sulfolobus tokodaii strain 7 (2002), J. Biol. Chem., 277, 39642-39648.
[Hamann 2007] Hamann, N.; Mander, G.J.; Shokes, J.E.; Scott, R.A.; Bennati, M.; Hedderich, R. A cysteine-rich CCG domain contains a novel [4Fe-4S] cluster binding motif as deduced from studies with subunit B of heterodisulfide reductase from Methanothermobacter marburgensis (2007), Biochemistry, 46, 12875-12885.
[Costa 2010] Costa, K.C.; Wong, P.M.; Wang, T.; Lie, T.J.; Dodsworth, J.A.; Swanson, I.; Burn, J.A.; Hackett, M.; Leigh, J.A. Protein complexing in a methanogen suggests electron bifurcation and electron delivery from formate to heterodisulfide reductase (2010), Proc. Natl. Acad. Sci. USA, 107, 11050-11055.
[Costa 2013] Costa, K.C.; Lie, T.J.; Xia, Q.; Leigh, J.A. VhuD facilitates electron flow from H2 or formate to heterodisulfide reductase in Methanococcus maripaludis (2013), J. Bacteriol., 195, 5160-5165.
[Fielding 2013] Fielding, A.J.; Parey, K.; Ermler, U.; Scheller, S.; Jaun, B.; Bennati, M. Advanced electron paramagnetic resonance on the catalytic iron-sulfur cluster bound to the CCG domain of heterodisulfide reductase and succinate: quinone reductase (2013), J. Biol. Inorg. Chem., 18, 905-915.
[Ehrenfeld 2013] Ehrenfeld, N.; Levican, G.; Parada, P. Heterodisulfide reductase from Acidithiobacilli is a key component involved in metabolism of reduced inorganic sulfur compounds (2013), Adv. Mater. Res., 825, 194-197 .
[Ramos 2015] Ramos, A.R.; Grein, F.; Oliveira, G.P.; Venceslau, S.S.; Keller, K.L.; Wall, J.D.; Pereira, I.A. The FlxABCD-HdrABC proteins correspond to a novel NADH dehydrogenase/heterodisulfide reductase widespread in anaerobic bacteria and involved in ethanol metabolism in Desulfovibrio vulgaris Hildenborough (2015), Environ. Microbiol., 17, 2288-2305 .
[Kroeninger 2016] Kroeninger, L.; Berger, S.; Welte, C.; Deppenmeier, U. Evidence for the involvement of two heterodisulfide reductases in the energy-conserving system of Methanomassiliicoccus luminyensis (2016), FEBS J., 283, 472-483 .
[Boughanemi 2016] Boughanemi, S.; Lyonnet, J.; Infossi, P.; Bauzan, M.; Kosta, A.; Lignon, S.; Giudici-Orticoni, M.T.; Guiral, M. Microbial oxidative sulfur metabolism biochemical evidence of the membrane-bound heterodisulfide reductase-like complex of the bacterium Aquifex aeolicus (2016), FEMS Microbiol. Lett., 363, fnw156 .